A human signalling or metabolic network element (an asterisk marks a variant)

Definition:
E6 -| TNFRSF1A

Steps:
(1) E6 (Alphapapillomavirus protein E6) inhibits TNFRSF1A.

Perturbants:
  K21807 (E6)  E6; HPV protein E6

Genes:
  TNFRSF1A; TNF receptor superfamily member 1A (GeneID 7132)

Name of this network: HPV E6 to extrinsic apoptotic pathway
KEGG network element N00350, Homo sapiens
Type: Pathogen

Network maps:
  Human papillomavirus (HPV) (nt06166)

Pathways:
  Human papillomavirus infection (hsa05165)
  Viral protein interaction with cytokine and cytokine receptor (hsa04061)

Diseases:
  Cervical cancer (H00030)

References:
  Jayshree RS et al. Cell intrinsic & extrinsic factors in cervical carcinogenesis. Indian J Med Res 130:286-95 (2009)
  Garnett TO and Duerksen-Hughes PJ. Modulation of apoptosis by human papillomavirus (HPV) oncoproteins. Arch Virol 151:2321-35 (2006) doi:10.1007/s00705-006-0821-0
  Filippova M et al. The human papillomavirus 16 E6 protein binds to tumor necrosis factor (TNF) R1 and protects cells from TNF-induced apoptosis. J Biol Chem 277:21730-9 (2002) doi:10.1074/jbc.M200113200
